PCGF6 (Homo sapiens): relations recorded in PhosphoSitePlus

PCGF6 has its phosphorylation controlled by CDK7 [PMID 12167161, 27251275].